Organism: Yersinia pestis (strain Pestoides F)

Member: Bifunctional protein GlmU, gene glmU (YPDSF_3916), UniProt A4TSJ5, EC 2.7.7.23, 2.3.1.157
  alpha-D-glucosamine 1-phosphate + acetyl-CoA = N-acetyl-alpha-D-glucosamine 1-phosphate + CoA + H(+) [RHEA:13725]
  N-acetyl-alpha-D-glucosamine 1-phosphate + UTP + H(+) = UDP-N-acetyl-alpha-D-glucosamine + diphosphate [RHEA:13509]
  Cofactors: Mg(2+)
  Location: Cytoplasm
  Function: Catalyzes the last two sequential reactions in the de novo biosynthetic pathway for UDP-N-acetylglucosamine (UDP-GlcNAc). The C-terminal domain catalyzes the transfer of acetyl group from acetyl coenzyme A to glucosamine-1-phosphate (GlcN-1-P) to produce N-acetylglucosamine-1-phosphate (GlcNAc-1-P), which is converted into UDP-GlcNAc by the transfer of uridine 5-monophosphate (from uridine 5-triphosphate), a reaction catalyzed by the N-terminal domain.
  Evidence for the pathway: by sequence model

Pathway: LPS lipid A biosynthesis (bacterial outer membrane biogenesis) in Yersinia pestis (strain Pestoides F).
